EC 2.7.3.2: creatine kinase (BRENDA) (part 5 of 9)
Reaction: ATP + Creatine = ADP + phosphocreatine
Ki in Rattus norvegicus: 10 mM for L-isoleucine (versus phosphocreatine, pH 7.5, 37°C) [Pilla 2003]; 14 mM for L-valine (versus phosphocreatine, pH 7.5, 37°C) [Pilla 2003]; 16 mM for L-leucine (versus phosphocreatine, pH 7.5, 37°C) [Pilla 2003]; 21 mM for L-isoleucine (versus ADP, pH 7.5, 37°C) [Pilla 2003]; 22 mM for L-leucine (versus ADP, pH 7.5, 37°C) [Pilla 2003]; 23 mM for L-valine (versus ADP, pH 7.5, 37°C) [Pilla 2003]; 2.37 mM for (2Z)-3-butyl-1-phenyl-2-(phenyltellanyl)oct-2-en-1-one (0.005 mM organotellurium, preincubation time 5 min, ADP variable, mitochondrial fraction, pH 7.5, 37°C) [de Andrade 2012]; 2.53 mM for (2Z)-3-butyl-1-phenyl-2-(phenyltellanyl)oct-2-en-1-one (0.005 mM organotellurium, preincubation time 5 min including reduced glutathione (GSH), ADP variable, mitochondrial fraction, pH 7.5, 37°C) [de Andrade 2012]; 5.02 mM for (2Z)-3-butyl-1-phenyl-2-(phenyltellanyl)oct-2-en-1-one (0.005 mM organotellurium, preincubation time 5 min including reduced glutathione (GSH), ADP variable, cytosolic fraction, pH 7.5, 37°C) [de Andrade 2012]; 5.46 mM for (2Z)-3-butyl-1-phenyl-2-(phenyltellanyl)oct-2-en-1-one (0.005 mM organotellurium, preincubation time 5 min, phosphocreatine variable, mitochondrial fraction, pH 7.5, 37°C) [de Andrade 2012]; 5.67 mM for (2Z)-3-butyl-1-phenyl-2-(phenyltellanyl)oct-2-en-1-one (0.020 mM organotellurium, preincubation time 5 min, ADP variable, mitochondrial fraction, pH 7.5, 37°C) [de Andrade 2012]; 5.78 mM for (2Z)-3-butyl-1-phenyl-2-(phenyltellanyl)oct-2-en-1-one (0.020 mM organotellurium, preincubation time 5 min including reduced glutathione (GSH), ADP variable, mitochondrial fraction, pH 7.5, 37°C) [de Andrade 2012]; 6.49 mM for (2Z)-3-butyl-1-phenyl-2-(phenyltellanyl)oct-2-en-1-one (0.005 mM organotellurium, preincubation time 5 min, phosphocreatine variable, cytosolic fraction, pH 7.5, 37°C) [de Andrade 2012]; 7.1 mM for (2Z)-3-butyl-1-phenyl-2-(phenyltellanyl)oct-2-en-1-one (0.020 mM organotellurium, preincubation time 30 min, ADP variable, cytosolic fraction, pH 7.5, 37°C) [de Andrade 2012]; 7.18 mM for (2Z)-3-butyl-1-phenyl-2-(phenyltellanyl)oct-2-en-1-one (0.020 mM organotellurium, preincubation time 30 min, phosphocreatine variable, mitochondrial fraction, pH 7.5, 37°C) [de Andrade 2012]; 7.5 mM for (2Z)-3-butyl-1-phenyl-2-(phenyltellanyl)oct-2-en-1-one (0.020 mM organotellurium, preincubation time 30 min, ADP variable, mitochondrial fraction, pH 7.5, 37°C) [de Andrade 2012]; 7.56 mM for (2Z)-3-butyl-1-phenyl-2-(phenyltellanyl)oct-2-en-1-one (0.020 mM organotellurium, preincubation time 30 min, phosphocreatine variable, cytosolic fraction, pH 7.5, 37°C) [de Andrade 2012]
Ki in Rattus norvegicus: 8 mM for (2Z)-3-butyl-1-phenyl-2-(phenyltellanyl)oct-2-en-1-one (0.005 mM organotellurium, preincubation time 30 min, phosphocreatine variable, mitochondrial fraction, pH 7.5, 37°C) [de Andrade 2012]; 8.12 mM for (2Z)-3-butyl-1-phenyl-2-(phenyltellanyl)oct-2-en-1-one (0.005 mM organotellurium, preincubation time 30 min, ADP variable, cytosolic fraction, pH 7.5, 37°C) [de Andrade 2012]; 8.2 mM for (2Z)-3-butyl-1-phenyl-2-(phenyltellanyl)oct-2-en-1-one (0.005 mM organotellurium, preincubation time 30 min, phosphocreatine variable, cytosolic fraction, pH 7.5, 37°C) [de Andrade 2012]; 8.22 mM for (2Z)-3-butyl-1-phenyl-2-(phenyltellanyl)oct-2-en-1-one (0.005 mM organotellurium, preincubation time 30 min, ADP variable, mitochondrial fraction, pH 7.5, 37°C) [de Andrade 2012]; 8.69 mM for (2Z)-3-butyl-1-phenyl-2-(phenyltellanyl)oct-2-en-1-one (0.005 mM organotellurium, preincubation time 5 min including reduced glutathione (GSH), phosphocreatine variable, cytosolic fraction, pH 7.5, 37°C) [de Andrade 2012]; 8.76 mM for (2Z)-3-butyl-1-phenyl-2-(phenyltellanyl)oct-2-en-1-one (0.005 mM organotellurium, preincubation time 5 min including reduced glutathione (GSH), phosphocreatine variable, mitochondrial fraction, pH 7.5, 37°C) [de Andrade 2012]; 9.65 mM for (2Z)-3-butyl-1-phenyl-2-(phenyltellanyl)oct-2-en-1-one (0.020 mM organotellurium, preincubation time 5 min including reduced glutathione (GSH), ADP variable, cytosolic fraction, pH 7.5, 37°C) [de Andrade 2012]; 10.25 mM for (2Z)-3-butyl-1-phenyl-2-(phenyltellanyl)oct-2-en-1-one (0.020 mM organotellurium, preincubation time 5 min, phosphocreatine variable, mitochondrial fraction, pH 7.5, 37°C) [de Andrade 2012]; 10.55 mM for (2Z)-3-butyl-1-phenyl-2-(phenyltellanyl)oct-2-en-1-one (0.005 mM organotellurium, preincubation time 5 min, ADP variable, cytosolic fraction, pH 7.5, 37°C) [de Andrade 2012]; 15.45 mM for (2Z)-3-butyl-1-phenyl-2-(phenyltellanyl)oct-2-en-1-one (0.020 mM organotellurium, preincubation time 5 min, ADP variable, cytosolic fraction, pH 7.5, 37°C) [de Andrade 2012]; 16 mM for (2Z)-3-butyl-1-phenyl-2-(phenyltellanyl)oct-2-en-1-one (0.020 mM organotellurium, preincubation time 5 min, phosphocreatine variable, cytosolic fraction, pH 7.5, 37°C) [de Andrade 2012]; 16.15 mM for (2Z)-3-butyl-1-phenyl-2-(phenyltellanyl)oct-2-en-1-one (0.020 mM organotellurium, preincubation time 5 min including reduced glutathione (GSH), phosphocreatine variable, mitochondrial fraction, pH 7.5, 37°C) [de Andrade 2012]
Ki in Rattus norvegicus: 16.46 mM for (2Z)-3-butyl-1-phenyl-2-(phenyltellanyl)oct-2-en-1-one (0.020 mM organotellurium, preincubation time 5 min including reduced glutathione (GSH), phosphocreatine variable, cytosolic fraction, pH 7.5, 37°C) [de Andrade 2012]
KM in Rattus norvegicus: overview [Wyss 1992]; 0.4 mM for creatine phosphate [Kumar 1983]; 0.051-0.052 mM for ADP (30°C, pH 7.4) [Saks 1975]; 0.051-0.052 mM for ADP (ADP in form of MgADP-) [Saks 1975]; 0.49-0.5 mM for creatine phosphate (30°C, pH 7.4) [Saks 1975]; 0.73 mM for ATP (30°C, pH 7.4) [Saks 1975]; 0.73 mM for ATP (ATP in form of MgATP2-) [Saks 1975]; 4.9-5 mM for Creatine (30°C, pH 7.4) [Saks 1975]; temperature dependence of reaction, in vivo measurements [Buist 1999]; dextran strongly increases Km [Gellerich 1998]; kinetics [Pilla 2003]; 0.3 mM for ADP (pH 7.5, 37°C) [Pilla 2003]; 0.8 mM for phosphocreatine (pH 7.5, 37°C) [Pilla 2003]; 0.61 mM for phosphocreatine (0.005 mM organotellurium, preincubation time 5 min, mitochondrial fraction, including reduced glutathione (GSH), pH 7.5, 37°C) [de Andrade 2012]; 0.67 mM for phosphocreatine (no organotellurium, preincubation time 5 min, mitochondrial fraction, including reduced glutathione (GSH), pH 7.5, 37°C) [de Andrade 2012]; 0.7 mM for phosphocreatine (0.020 mM organotellurium, preincubation time 5 min, mitochondrial fraction, including reduced glutathione (GSH), pH 7.5, 37°C) [de Andrade 2012]; 0.87 mM for phosphocreatine (no organotellurium, preincubation time 5 min, cytosolic fraction, pH 7.5, 37°C) [de Andrade 2012]; 1.11 mM for phosphocreatine (no organotellurium, preincubation time 5 min, cytosolic fraction, including reduced glutathione (GSH), pH 7.5, 37°C) [de Andrade 2012]; 1.15 mM for phosphocreatine (0.005 mM organotellurium, preincubation time 5 min, cytosolic fraction, including reduced glutathione (GSH), pH 7.5, 37°C) [de Andrade 2012]; 1.32 mM for phosphocreatine (0.005 mM organotellurium, preincubation time 5 min, cytosolic fraction, pH 7.5, 37°C) [de Andrade 2012]; 1.34 mM for phosphocreatine (no organotellurium, preincubation time 5 min, mitochondrial fraction, pH 7.5, 37°C) [de Andrade 2012]; 1.37 mM for ATP (0.020 mM organotellurium, preincubation time 5 min, mitochondrial fraction, pH 7.5, 37°C) [de Andrade 2012]; 1.38 mM for ATP (0.005 mM organotellurium, preincubation time 5 min, mitochondrial fraction, pH 7.5, 37°C) [de Andrade 2012]; 1.41 mM for phosphocreatine (0.020 mM organotellurium, preincubation time 5 min, cytosolic fraction, pH 7.5, 37°C) [de Andrade 2012]; 1.72 mM for phosphocreatine (0.020 mM organotellurium, preincubation time 5 min, cytosolic fraction, including reduced glutathione (GSH), pH 7.5, 37°C) [de Andrade 2012]; 1.73 mM for phosphocreatine (0.005 mM organotellurium, preincubation time 5 min, mitochondrial fraction, pH 7.5, 37°C) [de Andrade 2012]
KM in Rattus norvegicus: 1.75 mM for ATP (no organotellurium, preincubation time 30 min, cytosolic fraction, pH 7.5, 37°C) [de Andrade 2012]; 1.94 mM for ATP (0.005 mM organotellurium, preincubation time 30 min, mitochondrial fraction, pH 7.5, 37°C) [de Andrade 2012]; 2.03 mM for ATP (0.020 mM organotellurium, preincubation time 30 min, cytosolic fraction, pH 7.5, 37°C) [de Andrade 2012]; 2.04 mM for phosphocreatine (0.020 mM organotellurium, preincubation time 5 min, mitochondrial fraction, pH 7.5, 37°C) [de Andrade 2012]; 2.1 mM for ATP (0.005 mM organotellurium, preincubation time 30 min, cytosolic fraction, pH 7.5, 37°C) [de Andrade 2012]; 2.1 mM for ATP (no organotellurium, preincubation time 5 min, mitochondrial fraction, including reduced glutathione (GSH), pH 7.5, 37°C) [de Andrade 2012]; 2.49 mM for ATP (0.020 mM organotellurium, preincubation time 30 min, mitochondrial fraction, pH 7.5, 37°C) [de Andrade 2012]; 2.82 mM for ATP (no organotellurium, preincubation time 5 min, cytosolic fraction, pH 7.5, 37°C) [de Andrade 2012]; 2.84 mM for ATP (0.005 mM organotellurium, preincubation time 5 min, cytosolic fraction, pH 7.5, 37°C) [de Andrade 2012]; 3.15 mM for ATP (no organotellurium, preincubation time 30 min, mitochondrial fraction, pH 7.5, 37°C) [de Andrade 2012]; 3.19 mM for ATP (no organotellurium, preincubation time 5 min, cytosolic fraction, including reduced glutathione (GSH), pH 7.5, 37°C) [de Andrade 2012]; 3.26 mM for phosphocreatine (0.005 mM organotellurium, preincubation time 30 min, cytosolic fraction, pH 7.5, 37°C) [de Andrade 2012]; 3.34 mM for phosphocreatine (0.020 mM organotellurium, preincubation time 30 min, cytosolic fraction, pH 7.5, 37°C) [de Andrade 2012]; 3.54 mM for phosphocreatine (no organotellurium, preincubation time 30 min, cytosolic fraction, pH 7.5, 37°C) [de Andrade 2012]; 3.55 mM for ATP (no organotellurium, preincubation time 5 min, mitochondrial fraction, pH 7.5, 37°C) [de Andrade 2012]; 3.92 mM for ATP (0.020 mM organotellurium, preincubation time 5 min, cytosolic fraction, pH 7.5, 37°C) [de Andrade 2012]; 5.3-6 mM for ATP (0.005 mM organotellurium, preincubation time 5 min, mitochondrial fraction, including reduced glutathione (GSH), pH 7.5, 37°C) [de Andrade 2012]; 5.77 mM for phosphocreatine (0.005 mM organotellurium, preincubation time 30 min, mitochondrial fraction, pH 7.5, 37°C) [de Andrade 2012]; 6.43 mM for phosphocreatine (0.020 mM organotellurium, preincubation time 30 min, mitochondrial fraction, pH 7.5, 37°C) [de Andrade 2012]
KM in Rattus norvegicus: 6.68 mM for ATP (0.005 mM organotellurium, preincubation time 5 min, cytosolic fraction, including reduced glutathione (GSH), pH 7.5, 37°C) [de Andrade 2012]; 8.97 mM for phosphocreatine (no organotellurium, preincubation time 30 min, mitochondrial fraction, pH 7.5, 37°C) [de Andrade 2012]; 17.52 mM for ATP (0.020 mM organotellurium, preincubation time 5 min, cytosolic fraction, including reduced glutathione (GSH), pH 7.5, 37°C) [de Andrade 2012]; 20 mM for ATP (0.020 mM organotellurium, preincubation time 5 min, mitochondrial fraction, including reduced glutathione (GSH), pH 7.5, 37°C) [de Andrade 2012]
Specific activity in Rattus norvegicus: activity in whole muscle fibers and myofibrillar activity [Gregor 1999]
Function in Rattus norvegicus: physiological function (cerebral ischemia is accompanied by opposite changes in activities of mitochondrial creatine kinase (mCK) and cytoplasmic creatine kinase (cCK). Catalytic properties of mCK depend on the functional interaction with mitochondrial membranes. Acute ischemia impairs enzyme interaction with the mitochondrial membrane. These changes manifest in activation of mCK and change in the dimer/octamer ratio toward the formation of octamer. Mitochondrial creatine kinase gains new properties under conditions of oxygen eficiency in nerve cells) [Yerlykina 2010]; metabolism (co-localization and functional coupling of creatine kinase isoforms with ATP-producing and ATP-consuming reactions, a non-equilibrium state of the creatine kinase reaction, and restricted intracellular diffusion of adenine nucleotides support the concept of a cellular CK/PCr phosphoryl transfer network. spatial organization of the CK/PCr shuttle in brain, in particular the association of BCK to subcellular components as well as to specific, interacting proteins, overview) [Schlattner 2016]; phosphocreatine is an alternative energy carrier that compared to ATP is metabolically inert (except for the creatine kinase reaction), much smaller in molecular size and less charged over the physiological pH range, and is thus significantly more diffusible than ATP [Schlattner 2016]; physiological function (creatine kinase is a key player in maintaining cellular energy homeostasis using creatine for reversible phosphoryl transfer between ATP and phosphocreatine. The cellular energy sensor AMP-activated protein kinase (AMPK) is able to phosphorylate brain-type cratine kinase at Ser6 to trigger BCK localization at the endoplasmic reticulum, in close vicinity of the highly energy-demanding Ca2+ ATPase pump. Recruitment of BCK into the surface layer of a membrane, close to ATPases, and the resulting two-dimensional ATP diffusion along the membrane are sufficient to provide an energetic advantage. BCK may fuel the endoplasmic reticulum Ca2+ ATPase pump) [Schlattner 2016]
Localisation in Rattus norvegicus: cytoplasm [Wyss 1992, Kumar 1983]; mitochondrion (accumulated in contact sites between inner and outer mitochondrial membrane) [Wyss 1992]; soluble [Wyss 1992]; mitochondrion [Blum 1983, Saks 1975, Gellerich 1998, Tonin 2009, Lepper 2009, Schlattner 2016]; overview [Ventura-Clapier 1998]; mitochondrion (simulation of hyperglycemic conditions induces H2O2 production in a creatine sensitive manner) [Meyer 2006]; cytosol [Tonin 2009, Lepper 2009]; mitochondrion (in mitochondria from intact animals, mCK exists as a mixture of two oligomeric forms (dimer and octamer: 68 and 32%, respectively)) [Yerlykina 2010]; cytosol (cytosolic brain-type creatine kinase, mainly soluble brain BCK) [Schlattner 2016]; endoplasmic reticulum (isozyme BCK localization at the endoplasmic reticulum calcium pump is regulated by phosphorylation via AMPK) [Schlattner 2016]; membrane (association of brain-type creatine kinase with membrane structures such as synaptic vesicles and mitochondria, involving hydrophobic and electrostatic interactions, respectively. Membrane localization of BCK seems to be an important and regulated feature for the fueling of membrane-located, ATP-dependent processes, stressing again the importance of local rather than global ATP concentrations. Recruitment of BCK to submembrane domains also supports formation of dynamic actin-based protrusions. Hypothetical model of BCK localization at cellular membranes, overview) [Schlattner 2016]; as compared to total, mainly soluble brain BCK, the BCK bound to mitochondria and synaptic vesicles appears to be heterogeneous. Appreciable amounts of cytosolic BCK are bound to synaptic vesicles and mitochondrial membranes, and these interactions are governed by different mechanisms and possibly linked to secondary BCK modifications. Two different mechanisms are possible involving either the membrane or the BCK binding partner: (1) A specific mitochondrial receptor is required, which is absent in liver and removed by the high pH treatment in brain, or (2) BCK requires posttranslational modifications which are missing on the recombinant enzyme [Schlattner 2016]; synaptic vesicle (association with by brain-type creatine kinase, isolated from rat forebrains by separation from nerve-ending particles (synaptosomes). Synaptic vesicle BCK is indeed firmly anchored in the vesicle membrane and not just interacting electrostatically with the lipid headgroups or simply enclosed within the vesicles) [Schlattner 2016]
Localisation in Rattus norvegicus: synaptosome [Schlattner 2016]
Source tissue in Rattus norvegicus: aorta [Wyss 1992]; brain [Wyss 1992, Buist 1999, Assis 2007, Meyer 2006, Zanette 2007, Schlattner 2016]; heart [Wyss 1992, Blum 1983, Saks 1977, Saks 1975, Miura 2003, Gellerich 1998, Zanette 2007]; intestine [Wyss 1992]; liver [Wyss 1992, Meyer 2006]; overview tissue distribution of mitochondrial enzyme [Wyss 1992]; muscle (skeletal) [Wyss 1992, Gregor 2003]; placenta [Wyss 1992]; retina [Wyss 1992]; spermatozoon [Wyss 1992]; uterus (of immature animals) [Kumar 1983]; muscle (skinned psoas muscle) [Gregor 1999]; brain cortex [Pilla 2003, Rech 2008, Lepper 2009]; skeletal muscle [Zanette 2007]; cerebellum [Delwing 2007, Pacheco 2009]; corpus striatum [Zugno 2007, Grings 2018]; cardiomyocyte (inhibition of creatine kinase blunts high extracellular Ca2+-induced increases in cardiomyocyte contractile response) [Ren 2008]; brain (measurement of creatine kinase activity (hippocampus, striatum, cerebellum, cerebral cortex and prefrontal cortex) in brain if rats are submitted to renal ischemia and the effect of administration of antioxidants (N-acetylcysteine, N-acetylcysteine and deferoxamine, deferoxamine) on this enzyme. Creatine kinase activity is not altered in cerebellum and striatum of rats. Creatine kinase activity is inhibited in prefrontal cortex and hippocampus of rats 12 h after renal ischemia. The treatment with antioxidants prevents such effect. In cerebral cortex creatine kinase activity is inhibited 6 and 12 h after renal ischemia. Only N-acetylcysteine or N-acetylcysteine plus deferoxamine are able to prevent the inhibition on the enzyme. Although it is difficult to extrapolate the findings to the human condition, the inhibition of brain creatine kinase activity after renal failure may be associated to neuronal loss and may be involved in the pathogenesis of uremic encephalopathy) [Di-Pietro 2008]; cerebellum (creatine kinase activity is not altered if rats are submitted to renal ischemia) [Di-Pietro 2008]; cerebral cortex (in cerebral cortex creatine kinase activity is inhibited 6 and 12 h after renal ischemia. Only N-acetylcysteine or N-acetylcysteine plus deferoxamine are able to prevent the inhibition on the enzyme) [Di-Pietro 2008]; corpus striatum (creatine kinase activity is not altered if rats are submitted to renal ischemia) [Di-Pietro 2008]; hippocampus (creatine kinase activity is inhibited in prefrontal cortex and hippocampus of rats 12 h after renal ischemia. The treatment with antioxidants prevents such effect) [Di-Pietro 2008]
Source tissue in Rattus norvegicus: prefrontal cortex (creatine kinase activity is inhibited in prefrontal cortex and hippocampus of rats 12 h after renal ischemia. The treatment with antioxidants prevents such effect) [Di-Pietro 2008]; cerebral cortex [Tonin 2009, Pacheco 2009]; hippocampus [Pacheco 2009]; prefrontal cortex [Pacheco 2009]; striatum [Pacheco 2009]; forebrain [Schlattner 2016]; no expression of BCK in liver [Schlattner 2016]
Post-translational modification in Rattus norvegicus: phosphoprotein (the cellular energy sensor AMP-activated protein kinase (AMPK) is able to phosphorylate brain-type cratine kinase at Ser6 to trigger the enzyme's localization at the endoplasmic reticulum, in close vicinity of the highly energy-demanding Ca2+ ATPase pump. BCK phosphorylation is a regulatory process for cellular localization that involves a particular physiological signal (energy stress) which is highly specific for a defined protein kinase (AMPK) and a specific BCK site (Ser6), and provides colocalization between BCK and an ATPase) [Schlattner 2016]
Variants in Rattus norvegicus: construction of an N-terminally trucated isozyme BCK [Schlattner 2016]
Subunits in Rattus norvegicus: dimer [Blum 1983]; dimer (2 * 49000, SDS-PAGE) [Kumar 1983]; overview on isoforms [Ventura-Clapier 1998]; oligomer (in mitochondria from intact animals, mCK exists as a mixture of two oligomeric forms (dimer and octamer: 68 and 32%, respectively). Cerebral ischemia changes the dimer/octamer ratio. This ratio is shifted toward the formation of dimers after 30-min ischemia) [Yerlykina 2010]; octamer (mitochondrial isozyme) [Schlattner 2016]
Molecular weight in Rattus norvegicus: overview [Wyss 1992]; 49000 Da (2 * 49000, SDS-PAGE) [Kumar 1983]
pH optimum in Rattus norvegicus: 6-7 (synthesis of ATP) [Wyss 1992]; 7.5-9 (synthesis of phosphocreatine) [Wyss 1992]; 8.7 (synthesis of phosphocreatine) [Blum 1983]; substrate channelling under different pH conditions [Gregor 2003]; 7.5 (assay at) [Pilla 2003, de Andrade 2012]; 7.4-11.5 (assay at) [Schlattner 2016]
Temperature optimum in Rattus norvegicus: 37 °C (assay at) [Pilla 2003, de Andrade 2012, Schlattner 2016]
pI in Rattus norvegicus: mitochondrial enzymes, overview [Wyss 1992]; 5.2 (isoelectric focusing) [Kumar 1983]
Storage in Rattus norvegicus: 4°C, several weeks [Kumar 1983]
Crystal structure in Rattus norvegicus: overview: electron microscopy, X-ray crystallography [Wyss 1992]
Cloning in Rattus norvegicus: gene Ckb, brain cDNA library screening for enzyme interaction partners [Schlattner 2016]
Purification in Rattus norvegicus: overview [Wyss 1992]; native isozyme BCK in synaptic vesicles and membranes of neuronal synaptosomes and mitochondria [Schlattner 2016]
Application in Rattus norvegicus: medicine (possible roles in pathology) [Wyss 1992]; medicine (study on the effect of antipsychotics haloperidol, clozapine, olanzapine or aripiprazole chronic administration on creatine kinase in rat brain) [Assis 2007]; medicine (neurotoxicitiy of L-arginine in hyperargininemia may in part be due to inhibition of creatine kinase) [Delwing 2007]
Names used in Rattus norvegicus: brain creatine kinase [Pacheco 2009]; MCK [Yerlykina 2010]; mitochondrial creatine kinase [Yerlykina 2010]; creatine kinase [de Andrade 2012]; B-type creatine kinase [Schlattner 2016]; BCK [Schlattner 2016]; brain-type CK [Schlattner 2016]; ckb [Schlattner 2016]

References:
[Wyss 1992] Wyss, M.; Smeitink, J.; Wevers, R.A.; Wallimann, T. Mitochondrial creatine kinase: a key enzyme of aerobic energy metabolism (1992), Biochim. Biophys. Acta, 1102, 119-166.
[Blum 1983] Blum, H.E.; Deus, B.; Gerok, W. Mitochondrial creatine kinase from human heart muscle: purification and characterization of the crystallized isoenzyme (1983), J. Biochem., 94, 1247-1257.
[Kumar 1983] Kumar, S.A.; O'Connor, D.L.; Seeger, J.I.; Beach, T.A. Purification and characterization of creatine kinase, an estrogen-induced uterine protein (IP) from immature rats (1983), Biochem. Biophys. Res. Commun., 111, 156-165.
[Saks 1977] Saks, V.A.; Lipina, N.V.; Sharov, V.G.; Smirnov, V.N.; Chazov, E.; Grosse, R. The localization of the MM isozyme of creatine phosphokinase on the surface membrane of myocardial cells and its functional coupling to ouabain-inhibited (Na+, K+)-ATPase (1977), Biochim. Biophys. Acta, 465, 550-558.
[Saks 1975] Saks, V.A.; Chernousova, G.B.; Gukovsky, D.E.; Smirnov, V.N.; Chazov, E.I. Studies of energy transport in heart cells. Mitochondrial isoenzyme of creatine phosphokinase: kinetic properties and regulatory action of Mg2+ ions (1975), Eur. J. Biochem., 57, 273-290.
[Miura 2003] Miura, T.; Muraoka, S.; Fujimoto, Y. Inactivation of creatine kinase induced by quercetin with horseradish peroxidase and hydrogen peroxide pro-oxidative and anti-oxidative actions of quercetin (2003), Food Chem. Toxicol., 41, 759-765.
[Buist 1999] Buist, R.; Kroeker, S.; Peeling, J. Temperature dependence of the creatine kinase reaction measured in rat brain in vivo by 31P NMR saturation transfer (1999), Can. J. Chem., 77, 1887-1891.
[Gregor 1999] Gregor, M.; Mejsnar, J.; Janovska, A.; Zurmanova, J.; Benada, O.; Mejsnarova, B. Creatine kinase reaction in skinned rat psoas muscle fibers and their myofibrils (1999), Physiol. Res., 48, 27-35.
[Ventura-Clapier 1998] Ventura-Clapier, R.; Kuznetsov, A.; Veksler, V.; Boehm, E.; Anflous, K. Functional coupling of creatine kinases in muscles: species and tissue specificity (1998), Mol. Cell. Biochem., 184, 231-247.
[Gregor 2003] Gregor, M.; Janovska, A.; Stefl, B.; Zurmanova, J.; Mejsnar, J. Substrate channelling in a creatine kinase system of rat skeletal muscle under various pH conditions (2003), Exp. Physiol., 88, 1-6.
[Gellerich 1998] Gellerich, F.N.; Laterveer, F.D.; Korzeniewski, B.; Zierz, S.; Nicolay, K. Dextran strongly increases the Michaelis constants of oxidative phosphorylation and of mitochondrial creatine kinase in heart mitochondria (1998), Eur. J. Biochem., 254, 172-180.
[Pilla 2003] Pilla, C.; Cardozo, R.F.; Dornelles, P.K.; Dutra-Filho, C.S.; Wyse, A.T.; Wajner, M.; Wannmacher, C.M. Kinetic studies on the inhibition of creatine kinase activity by branched-chain alpha-amino acids in the brain cortex of rats (2003), Int. J. Dev. Neurosci., 21, 145-151.
[Assis 2007] Assis, L.C.; Scaini, G.; Di-Pietro, P.B.; Castro, A.A.; Comim, C.M.; Streck, E.L.; Quevedo, J. Effect of antipsychotics on creatine kinase activity in rat brain (2007), Basic Clin. Pharmacol. Toxicol., 101, 315-319.
[Meyer 2006] Meyer, L.E.; Machado, L.B.; Santiago, A.P.; da-Silva, W.S.; De Felice, F.G.; Holub, O.; Oliveira, M.F.; Galina, A. Mitochondrial creatine kinase activity prevents reactive oxygen species generation: antioxidant role of mitochondrial kinase-dependent ADP re-cycling activity (2006), J. Biol. Chem., 281, 37361-37371.
[Zanette 2007] Zanette, F.; Victor, E.G.; Scaini, G.; Di-Pietro, P.B.; Cardoso, D.C.; Cristiano, M.P.; Dal-Pizzol, F.; Paula, M.M.; Streck, E.L. Modulation of creatine kinase activity by ruthenium complexes (2007), J. Inorg. Biochem., 101, 267-273.
[Delwing 2007] Delwing, D.; Cornelio, A.R.; Wajner, M.; Wannmacher, C.M.; Wyse, A.T. Arginine administration reduces creatine kinase activity in rat cerebellum (2007), Metab. Brain Dis., 22, 13-23.
[Zugno 2007] Zugno, A.I.; Scherer, E.B.; Mattos, C.; Ribeiro, C.A.; Wannmacher, C.M.; Wajner, M.; Wyse, A.T. Evidence that the inhibitory effects of guanidinoacetate on the activities of the respiratory chain, Na+,K+-ATPase and creatine kinase can be differentially prevented by taurine and vitamins E and C dministration in rat striatum in vivo (2007), Biochim. Biophys. Acta, 1772, 563-569.
[Ren 2008] Ren, J.; Davidoff, A.J.; Ingwall, J.S. Creatine kinase inhibitor iodoacetamide antagonizes calcium-stimulated intropy in cardiomyocytes (2008), Clin. Exp. Pharmacol. Physiol., 36, 141-145.
[Rech 2008] Rech, V.C.; Feksa, L.R.; Fleck, R.M.; Athaydes, G.A.; Dornelles, P.K.; Rodrigues-Junior, V.; Wannmacher, C.M. Cysteamine prevents inhibition of thiol-containing enzymes caused by cystine or cystine dimethylester loading in rat brain cortex (2008), Metab. Brain Dis., 23, 133-145.
[Di-Pietro 2008] Di-Pietro, P.B.; Dias, M.L.; Scaini, G.; Burigo, M.; Constantino, L.; Machado, R.A.; Dal-Pizzol, F.; Streck, E.L. Inhibition of brain creatine kinase activity after renal ischemia is attenuated by N-acetylcysteine and deferoxamine administration (2008), Neurosci. Lett., 434, 139-143.
[Tonin 2009] Tonin, A.M.; Ferreira, G.C.; Schuck, P.F.; Viegas, C.M.; Zanatta, A.; Leipnitz, G.; Seminotti, B.; Duvall Wannmacher, C.M.; Wajner, M. Inhibition of creatine kinase activity by lysine in rat cerebral cortex (2009), Metab. Brain Dis., 24, 349-360.
[Pacheco 2009] Pacheco, G.S.; Panatto, J.P.; Fagundes, D.A.; Scaini, G.; Bassani, C.; Jeremias, I.C.; Rezin, G.T.; Constantino, L.; Dal-Pizzol, F.; Streck, E.L. Brain creatine kinase activity is inhibited after hepatic failure induced by carbon tetrachloride or acetaminophen (2009), Metab. Brain Dis., 24, 383-394.
[Lepper 2009] Lepper, T.W.; Oliveira, E.; Koch, G.D.; Berlese, D.B.; Feksa, L.R. Lead inhibits in vitro creatine kinase and pyruvate kinase activity in brain cortex of rats (2009), Toxicol. In Vitro, 24, 1045-1051.
[Yerlykina 2010] Yerlykina, E.I.; Sergeeva, T.F. Enzymatic characteristics of creatine kinase system under conditions of cerebral circulatory disorders (2010), Bull. Exp. Biol. Med., 149, 14-17.
[de Andrade 2012] de Andrade, R.B.; Gemelli, T.; Guerra, R.B.; Funchal, C.; Wannmacher, C.M. Kinetic studies on the inhibition of creatine kinase activity by 3-butyl-1-phenyl-2-(phenyltelluro)oct-en-1-one in the cerebral cortex of rats (2012), Food Chem. Toxicol., 50, 3468-3474.
[Schlattner 2016] Schlattner, U.; Klaus, A.; Ramirez Rios, S.; Guzun, R.; Kay, L.; Tokarska-Schlattner, M. Cellular compartmentation of energy metabolism: creatine kinase microcompartments and recruitment of B-type creatine kinase to specific subcellular sites (2016), Amino Acids, 48, 1751-1774.
[Grings 2018] Grings, M.; Parmeggiani, B.; Moura, A.P.; de Moura Alvorcem, L.; Wyse, A.T.S.; Wajner, M.; Leipnitz, G. Evidence that thiosulfate inhibits creatine kinase activity in rat striatum via thiol group oxidation (2018), Neurotox. Res., 34, 693-705 .